SEED subsystem: Cell Division Subsystem including YidCD

A cluster-based system that includes


3 genes relating to tRNA maturation
3 genes relating to replication
a membrane protein
a hypothetical

It is not clear whether they really are a preserved cluster. It may be that just the membrane
protein, the hypothetical, and the 3 genes relating toi tRNA maturation are the cluster.